Pathway: phospholipid metabolism
Organism: Pseudomonas entomophila (strain DSM 28517 / CCUG 61470 / CECT 7985 / L48)

Class: Lipid metabolism

Member: Phosphate acyltransferase, gene plsX (PSEEN1616), UniProt Q1ICY9, EC 2.3.1.274
  a fatty acyl-[ACP] + phosphate = an acyl phosphate + holo-[ACP] [RHEA:42292]
  Location: Cytoplasm
  Function: Catalyzes the reversible formation of acyl-phosphate (acyl-PO(4)) from acyl-[acyl-carrier-protein] (acyl-ACP). This enzyme utilizes acyl-ACP as fatty acyl donor, but not acyl-CoA.
  Evidence for the pathway: by sequence model
Member: Glycerol-3-phosphate acyltransferase, gene plsY (PSEEN0418), UniProt Q1IG30, EC 2.3.1.275
  an acyl phosphate + sn-glycerol 3-phosphate = a 1-acyl-sn-glycero-3-phosphate + phosphate [RHEA:34075]
  Location: Cell inner membrane; Multi-pass membrane protein
  Evidence for the pathway: by sequence model
